fumiquinazoline D biosynthesis

Organisms with evidence: Penicillium aethiopicum, Aspergillus fumigatus
Source: MetaCyc
The source copy stores no step order; order and directions below are inferred from shared metabolites.

Identifier: PWY-7542
Pathway class: Alkaloid Biosynthesis
Expected taxonomic range: Aspergillaceae; Fungi

Reaction steps:
1. anthranilate + L-tryptophan + L-alanine + 3 ATP => fumiquinazoline F + 3 diphosphate + 3 AMP + H2O + 2 H+ (EC 6.3.2.-; RXN-15746)
   enzyme: fumiquinazoline F synthetase [Penicillium aethiopicum], encoded by TqaA (F1CWE4)
   enzyme: fumiquinazoline F synthetase [Aspergillus fumigatus], encoded by Af12080 (AFUA_6G12080)
2. fumiquinazoline F + 3 reduced [NADPH-hemoprotein reductase] + 2 oxygen => fumiquinazoline F-indoline-2',3'-diol + 3 oxidized [NADPH-hemoprotein reductase] + 2 H2O (EC 1.14.14.-; RXN-15747)
   enzyme: fumiquinazoline F monooxygenase [Aspergillus fumigatus], encoded by Af12060 (AFUA_6G12060)
3. fumiquinazoline F-indoline-2',3'-diol + L-alanine + ATP => fumiquinazoline A + AMP + diphosphate + H2O + H+ (EC 6.3.2.-; RXN-15748)
   enzyme: fumiquinazoline A synthetase [Aspergillus fumigatus], encoded by Af12050 (AFUA_6G12050)
4. fumiquinazoline A + oxygen => fumiquinazoline C + hydrogen peroxide (EC 1.5.3.-; RXN-15749)
   enzyme: fumiquinazoline C oxidase [Aspergillus fumigatus], encoded by Af12070 (AFUA_6G12070)
5. fumiquinazoline C => fumiquinazoline D (RXN-15750; spontaneous)

Genes (5): TqaA, Af12080, Af12060, Af12050, Af12070
